Pathway figure: Cd-induced proliferation of human leiomyoma cells was not through classical ER binding () or ERa36 nongenomic ER signaling pathways, but through a nongenomic pathway requiring membrane-associated GPER and EGFR transactivation
Paper: A nongenomic mechanism for “metalloestrogemc” effects of cadmium in human uterine leiomyoma cells through G protein-coupled estrogen receptor. Jingli Liu, et al. Arch Toxicol. ;93(10):2773-2785. PMC7345072, F7

Caption: Cd-induced proliferation of human leiomyoma cells was not through classical ER binding () or ERa36 nongenomic ER signaling pathways, but through a nongenomic pathway requiring membrane-associated GPER and EGFR transactivation. The effects of Cd on cell proliferation are mainly through GPER/p-Src/MMP2/MMP9/HB-EGF/EGFR/MAPK signaling pathway (ligand-dependent), and also through p-Src-induced EGFR transactivation directly (ligand-independent).
